SMAD4-SMAD2-SMAD3 complex

Organism: Homo sapiens

Subunits:
Mothers against decapentaplegic homolog 2 (SMAD2, UniProt Q15796). Receptor-regulated SMAD (R-SMAD) that is an intracellular signal transducer and transcriptional modulator activated by TGF-beta (transforming growth factor) and activin type 1 receptor kinases. Binds the TRE element in the promoter region of many genes that are regulated by TGF-beta and, on formation of the SMAD2/SMAD4 complex, activates transcription. May act as a tumor suppressor in colorectal carcinoma. Positively regulates PDPK1 kinase activity by stimulating its dissociation from the 14-3-3 protein YWHAQ which acts as a negative regulator.
Mothers against decapentaplegic homolog 3 (SMAD3, UniProt P84022). Receptor-regulated SMAD (R-SMAD) that is an intracellular signal transducer and transcriptional modulator activated by TGF-beta (transforming growth factor) and activin type 1 receptor kinases. Binds the TRE element in the promoter region of many genes that are regulated by TGF-beta and, on formation of the SMAD3/SMAD4 complex, activates transcription. Also can form a SMAD3/SMAD4/JUN/FOS complex at the AP-1/SMAD site to regulate TGF-beta-mediated transcription. Has an inhibitory effect on wound healing probably by modulating both growth and migration of primary keratinocytes and by altering the TGF-mediated chemotaxis of monocytes. This effect on wound healing appears to be hormone-sensitive. Regulator of chondrogenesis and osteogenesis and inhibits early healing of bone fractures. Positively regulates PDPK1 kinase activity by stimulating its dissociation from the 14-3-3 protein YWHAQ which acts as a negative regulator.
Mothers against decapentaplegic homolog 4 (SMAD4, UniProt Q13485). In muscle physiology, plays a central role in the balance between atrophy and hypertrophy. When recruited by MSTN, promotes atrophy response via phosphorylated SMAD2/4. MSTN decrease causes SMAD4 release and subsequent recruitment by the BMP pathway to promote hypertrophy via phosphorylated SMAD1/5/8. Acts synergistically with SMAD1 and YY1 in bone morphogenetic protein (BMP)-mediated cardiac-specific gene expression. Binds to SMAD binding elements (SBEs) (5'-GTCT/AGAC-3') within BMP response element (BMPRE) of cardiac activating regions (By similarity). Common SMAD (co-SMAD) is the coactivator and mediator of signal transduction by TGF-beta (transforming growth factor). Component of the heterotrimeric SMAD2/SMAD3-SMAD4 complex that forms in the nucleus and is required for the TGF-mediated signaling. Promotes binding of the SMAD2/SMAD4/FAST-1 complex to DNA and provides an activation function required for SMAD1 or SMAD2 to stimulate transcription. Component of the multimeric SMAD3/SMAD4/JUN/FOS complex which forms at the AP1 promoter site; required for synergistic transcriptional activity in response to TGF-beta. May act as a tumor suppressor. Positively regulates PDPK1 kinase activity by stimulating its dissociation from the 14-3-3 protein YWHAQ which acts as a negative regulator.